Hormone biosynthesis in Pyricularia oryzae (strain Y34) (Rice blast fungus) (Magnaporthe oryzae)

Class: Hormone biosynthesis

Member: Cytochrome P450 monooxygenase ABA2, gene ABA2, UniProt L7HT17, EC 1.-.-.-
  Cofactors: heme
  Function: Cytochrome P450 monooxygenase involved in the biosynthesis of abscisic acid (ABA), a phytohormone that acts antagonistically toward salicylic acid (SA), jasmonic acid (JA) and ethylene (ETH) signaling, to impede plant defense responses (PubMed:26648962). During pathogen-host interaction, ABA plays a dual role in disease severity by increasing plant susceptibility and accelerating pathogenesis in the fungus itself (PubMed:26648962). The first step of the pathway catalyzes the reaction from farnesyl diphosphate to alpha-ionylideneethane performed by the alpha-ionylideneethane synthase ABA3 via a three-step reaction mechanism involving 2 neutral intermediates, beta-farnesene and allofarnesene (By similarity). The cytochrome P450 monooxygenase ABA1 might then be involved in the conversion of alpha-ionylideneethane to alpha-ionylideneacetic acid (By similarity). Alpha-ionylideneacetic acid is further converted to abscisic acid in 2 steps involving the cytochrome P450 monooxygenase ABA2 and the short-chain dehydrogenase/reductase ABA4, via the intermediates 1'-deoxy-ABA or 1',4'-trans-diol-ABA, depending on the order of action of these 2 enzymes (By similarity). ABA2 is responsible for the hydroxylation of carbon atom C-1' and ABA4 might be involved in the oxidation of the C-4' carbon atom (By similarity).
  Evidence for the pathway: experimental (PMID:26648962)
Member: Alpha-ionylideneethane synthase ABA3, gene ABA3, UniProt L7IKV1, EC 4.2.3.-, 4.2.3.47
  (2E,6E)-farnesyl diphosphate => (2Z,4E)-alpha-ionylideneethane + diphosphate [RHEA:85707] PMID:28469630
  (2E,6E)-farnesyl diphosphate => (E)-beta-farnesene + diphosphate [RHEA:27425] PMID:28469630
  (E)-beta-farnesene => (2Z,4E,6E)-allofarnesene [RHEA:85711] PMID:28469630
  (2Z,4E,6E)-allofarnesene => (2Z,4E)-alpha-ionylideneethane [RHEA:85715] PMID:28469630
  Cofactors: Mg(2+), Zn(2+)
  Function: Alpha-ionylideneethane synthase involved in the biosynthesis of abscisic acid (ABA), a phytohormone that acts antagonistically toward salicylic acid (SA), jasmonic acid (JA) and ethylene (ETH) signaling, to impede plant defense responses (PubMed:26648962). During pathogen-host interaction, ABA plays a dual role in disease severity by increasing plant susceptibility and accelerating pathogenesis in the fungus itself (PubMed:26648962). The first step of the pathway catalyzes the reaction from farnesyl diphosphate to alpha-ionylideneethane performed by the alpha-ionylideneethane synthase ABA3 via a three-step reaction mechanism involving 2 neutral intermediates, beta-farnesene and allofarnesene (By similarity). The cytochrome P450 monooxygenase ABA1 might then be involved in the conversion of alpha-ionylideneethane to alpha-ionylideneacetic acid (By similarity). Alpha-ionylideneacetic acid is further converted to abscisic acid in 2 steps involving the cytochrome P450 monooxygenase ABA2 and the short-chain dehydrogenase/reductase ABA4, via the intermediates 1'-deoxy-ABA or 1',4'-trans-diol-ABA, depending on the order of action of these 2 enzymes (By similarity). ABA2 is responsible for the hydroxylation of carbon atom C-1' and ABA4 might be involved in the oxidation of the C-4' carbon atom (By similarity).
  Evidence for the pathway: curator inference (PMID:28469630)
Member: Short-chain dehydrogenase/reductase ABA4, gene ABA4, UniProt L7I518, EC 1.1.1.-
  Function: Short-chain dehydrogenase/reductase involved in the biosynthesis of abscisic acid (ABA), a phytohormone that acts antagonistically toward salicylic acid (SA), jasmonic acid (JA) and ethylene (ETH) signaling, to impede plant defense responses (PubMed:26648962). During pathogen-host interaction, ABA plays a dual role in disease severity by increasing plant susceptibility and accelerating pathogenesis in the fungus itself (PubMed:26648962). The first step of the pathway catalyzes the reaction from farnesyl diphosphate to alpha-ionylideneethane performed by the alpha-ionylideneethane synthase ABA3 via a three-step reaction mechanism involving 2 neutral intermediates, beta-farnesene and allofarnesene (By similarity). The cytochrome P450 monooxygenase ABA1 might then be involved in the conversion of alpha-ionylideneethane to alpha-ionylideneacetic acid (By similarity). Alpha-ionylideneacetic acid is further converted to abscisic acid in 2 steps involving the cytochrome P450 monooxygenase ABA2 and the short-chain dehydrogenase/reductase ABA4, via the intermediates 1'-deoxy-ABA or 1',4'-trans-diol-ABA, depending on the order of action of these 2 enzymes (By similarity). ABA2 is responsible for the hydroxylation of carbon atom C-1' and ABA4 might be involved in the oxidation of the C-4' carbon atom (By similarity).
  Evidence for the pathway: experimental (PMID:26648962)
Member: Cytochrome P450 monooxygenase ABA1, gene OOU_Y34scaffold00719g26, UniProt L7HYA8, EC 1.-.-.-
  Cofactors: heme
  Location: Membrane; Single-pass membrane protein
  Function: Cytochrome P450 monooxygenase involved in the biosynthesis of abscisic acid (ABA), a phytohormone that acts antagonistically toward salicylic acid (SA), jasmonic acid (JA) and ethylene (ETH) signaling, to impede plant defense responses (PubMed:26648962). During pathogen-host interaction, ABA plays a dual role in disease severity by increasing plant susceptibility and accelerating pathogenesis in the fungus itself (PubMed:26648962). The first step of the pathway catalyzes the reaction from farnesyl diphosphate to alpha-ionylideneethane performed by the alpha-ionylideneethane synthase ABA3 via a three-step reaction mechanism involving 2 neutral intermediates, beta-farnesene and allofarnesene (By similarity). The cytochrome P450 monooxygenase ABA1 might then be involved in the conversion of alpha-ionylideneethane to alpha-ionylideneacetic acid (By similarity). Alpha-ionylideneacetic acid is further converted to abscisic acid in 2 steps involving the cytochrome P450 monooxygenase ABA2 and the short-chain dehydrogenase/reductase ABA4, via the intermediates 1'-deoxy-ABA or 1',4'-trans-diol-ABA, depending on the order of action of these 2 enzymes (By similarity). ABA2 is responsible for the hydroxylation of carbon atom C-1' and ABA4 might be involved in the oxidation of the C-4' carbon atom (By similarity).
  Evidence for the pathway: experimental (PMID:26648962)
